Organism: Homo sapiens
Source: Almen2009, functional category of intercellular communication
Parent category: ion channel

Members (4):
1. SCN1B, SCN2B, SCN3B, SCN4B

Category: beta sodium